Reaction: 4-Hydroxyisophthalate + Oxygen + NADPH + H+ <=> 3,4-Dihydroxybenzoate + H2O + NADP+ + CO2
KEGG reaction R11198

[Equation]
4-Hydroxyisophthalate + Oxygen + NADPH + H+ <=> 3,4-Dihydroxybenzoate + H2O + NADP+ + CO2

[Compounds]
H2O (C00001, H2O)
NADPH (C00005, C21H30N7O17P3)
NADP+ (C00006, C21H29N7O17P3)
Oxygen (C00007, O2)
CO2 (C00011, CO2)
H+ (C00080, H)
3,4-Dihydroxybenzoate (C00230, C7H6O4)
4-Hydroxyisophthalate (C21168, C8H6O5)

[Substrate-product pairs]
3,4-Dihydroxybenzoate / 4-Hydroxyisophthalate (RC00389)

[Pathways]
Toluene degradation (map00623)
Microbial metabolism in diverse environments (map01120)

[Enzymes]
(EC 1.14.13.-)

[Orthologs]
4-hydroxyisophthalate hydroxylase (hipH, K20218)

[Comment]
4-hydroxyisophthalate hydroxylase
NADH (see R11197)
